Basal body;Centriolar satellite;Cytosol;Golgi apparatus;Nucleoli;Nucleoplasm
Organism: Homo sapiens
Source: HPA subcellular, additional location

Members (2):
- GNAI1, GNAI3